N(4),2'-O-dimethylcytidine + 2-oxoglutarate + O2 = N(4)-methylcytidine + formaldehyde + succinate + CO2
Rhea reaction RHEA:88915

Participants:
- N(4),2'-O-dimethylcytidine: CHEBI:760573; formula C11H17N3O5, charge 0
- 2-oxoglutarate [2-oxoglutarate(2−)]: CHEBI:16810; formula C5H4O5, charge -2; SMILES O=C([O-])CCC(=O)C(=O)[O-]
- O2 [dioxygen]: CHEBI:15379; formula O2, charge 0; SMILES O=O
- N(4)-methylcytidine [N4-methylcytidine]: CHEBI:178090; formula C10H15N3O5, charge 0
- formaldehyde: CHEBI:16842; formula CH2O, charge 0; SMILES C=O
- succinate [succinate(2−)]: CHEBI:30031; formula C4H4O4, charge -2; SMILES O=C([O-])CCC(=O)[O-]
- CO2 [carbon dioxide]: CHEBI:16526; formula CO2, charge 0; SMILES O=C=O
Status: approved, chemically balanced.

Literature: PMID:41404801
